Organism: Mycobacteriaceae
Source: RegPrecise 3
Regulator type: Transcription factor
Regulation mode: repressor
Genomes: Mycobacterium tuberculosis H37Rv (4 genes); Mycobacterium sp. JLS (5 genes); Mycobacterium marinum M (4 genes); Mycobacterium avium 104 (4 genes); Mycobacterium smegmatis str. MC2 155 (5 genes); Mycobacterium leprae TN (4 genes); Mycobacterium flavescens PYR-GCK (5 genes); Mycobacterium vanbaalenii PYR-1 (5 genes); Mycobacterium abscessus ATCC 19977 (4 genes)
Most common sites: CTAGCACTCTCATGTATAGAGTGCTAG, TTGGCACTCGCGACCAGTGAGTGCTAG, CTAGCACTCGCATGTATAGAGTGCTAG, CTAGCACTCTCGTGTATAGAGTGCTAG, CTTGCACTCGGCATAGGCGAGTGCTAA, TTGGCACTCGCGACCGGTGAGTGCTAG

Regulated gene orthologs, most conserved first:
- groS (Heat shock protein 60 family co-chaperone GroES): 9 of 9 genomes (Rv3418c, Mjls_1180, MMAR_1125, MAV_4366, MSMEG_1582, ML0380, Mflv_4925, Mvan_1494, MAB_3732c)
- groL (Heat shock protein 60 family chaperone GroEL): 9 of 9 genomes (Rv3417c, Mjls_1181, MMAR_1126, MAV_4365, MSMEG_1583, ML0381, Mflv_4924, Mvan_1495, MAB_3731c)
- groL2 (Heat shock protein 60 family chaperone GroEL): 9 of 9 genomes (Rv0440, Mjls_0598, MMAR_0759, MAV_4707, MSMEG_0880, ML0317, Mflv_0141, Mvan_0764, MAB_0650)
- COG2331 (Conserved hypothetical protein): 9 of 9 genomes (Rv0991c, Mjls_4670, MMAR_4523, MAV_1100, MSMEG_5479, ML0180, Mflv_1895, Mvan_4835, MAB_1084c)
- hsp18 (Small heat shock protein 18): 4 of 9 genomes (Mjls_4761, MSMEG_5611, Mflv_1805, Mvan_4943)

Regulog: HrcA - Mycobacteriaceae
Biological process: Heat shock response
Effector: Heat shock
Regulator family: HrcA
